Candidate Homo sapiens genes, from OCR of the figure and alias matching: F2R, TFPI, F3, CPB2, F7, F10, F2, F11, F9, F8, VWF, THBD, A2M, PROC, PLAT, PLAUR, PLAU, F12, CD9, C3, C7, C9, C6, CS, C2, C4A, CR2

Caption: . General drawing of the complement and coagulation cascade pathway.
Paper: Characteristic proteins in the plasma of postoperative colorectal and liver cancer patients with Yin deficiency of liver-kidney syndrome. Qing Ji, et al. Oncotarget. 2017 Nov 28;8(61):103223-103235. PMC5732723, F4
Pathway figure: Characteristic proteins in the plasma of postoperative colorectal and liver cancer patients with Yin deficiency of liver-kidney syndrome
